CD99 signalling
Organism: Homo sapiens
Source: CellChatDB v2

Ligand -> receptor pairs (+ joins subunits):
1. CD99 -> PILRA (cell-cell contact; PMID 18234675)
2. CD99 -> CD99 (cell-cell contact; KEGG: hsa04514)
3. CD99 -> CD99L2 (cell-cell contact; KEGG: hsa04514)
4. CD99 -> PILRB (cell-cell contact; PMID 18234675)

Ligand-side genes: CD99 (CD99 antigen)
Receptor genes: CD99 (CD99 antigen); CD99L2 (CD99 antigen-like protein 2); PILRA (Paired immunoglobulin-like type 2 receptor alpha); PILRB (Paired immunoglobulin-like type 2 receptor beta)